SynGO synapse annotation of RHOA
GO-CAM causal activity model. Organism: Homo sapiens.
Rationale: Fig.1: "Spatiotemporal dynamics of RhoA activation during long-term structural plasticity induced in single spines" Fig.3: "Spatial profile of RhoA and Cdc42 activities" RhoA becomes activated in dendritic spines upon local glutamate uncaging, and spine becomes enlarged.. Experimental description: - Tissue slices were of rat species: "Hippocampal cultured slices were prepared from postnatal day 6-7 rats as described" - Over-expressed protein is of human species: "Monomeric enhanced green fluorescent protein fused RhoA (mEGFP-RhoA) and mEGFP-Cdc42 were prepared by inserting human RhoA and Cdc42 coding sequences into the pEGFP-C1 vector (Clontech) containing the A206K monomeric mutation in EGFP"
Gene products: RHOA

Annotated activities:
1. activity of RHOA [microscopy, over expression analysis: PMID 21423166]
   occurs in: postsynapse (part of glutamatergic synapse (part of hippocampal formation)) [PMID 21423166]